Candidate Homo sapiens genes, from OCR of the figure and alias matching: WDR82, NEDD4L, CCL1, CCL2, LINC01001, LINC00313, JAK2, KDM6B, STAT6, STAT3

Caption: Pathways between macrophages and lung cancer cells. The interaction between macrophages and lung cancer depends on the signal transmission mediated by cytokines and exosomes. IL-6, miR-181b, IL-4/IL-13, and LINC00313 released by tumor cells activate JAK2-STAT3 pathway and STAT6 pathway in macrophages, respectively. Moreover, tumor-promoting cytokines including miR-3679-5p, IFN-γ, and LINC01001 are secreted from macrophages and bind to their corresponding receptors on the surface of lung cancer cells to induce PI3K, Akt, and NF-κB responses, promoting lung cancer. miR-501-3P promotes the proliferation of lung cancer cells by silencing WD repeat domain 82. Integrin αVβ produced by macrophages activates the adhesion enzyme pathway to promote tumor metastasis. In addition, JNK and KDM6B are also key links in the interaction between macrophages and lung cancer cells, affecting the polarization of macrophages. In vivo, IL-17 also promotes lung cancer by acting on the NF-KB pathway in lung cancer cells. IL, interleukin; IFN-γ, interferon-γ; JAK2, Janus kinase 2; STAT3, signal transducer and activator of transcription 3; STAT6, signal transducer and activator of transcription 6; KDM6B, lysine demethylase 6B; JNK, c-Jun N-terminal kinase; miR, microRNA; LINC, long intergenic non-protein coding RNA; PI3K, phosphoinositide 3-kinase; Akt, protein kinase B; NF-κB, nuclear factor kappa-B; PP2AC, protein phosphatase 2A catalytic subunit; CCL2, C-C motif chemokine ligand 2; CCL7, C-C motif chemokine ligand 7; WDR82, WD repeat domain 82; Nedd4, neural precursor cell expressed developmentally downregulated 4; C-Myc, MYC proto-oncogene, bHLH transcription factor; αVβ3, integrin αVβ3
Paper: Macrophages in lung cancer: principal factors, regulatory mechanisms, and therapeutic opportunities: a narrative review. Yuanjing Tian, et al. Transl Lung Cancer Res. 2026 May 22;15(5). PMC13263879, F3
Pathway figure: Pathways between macrophages and lung cancer cells
